An enzyme

## Reaction
* 1-phosphatidyl-1D-myo-inositol + a (4R)-4-hydroxy-N-[(2R)-2-hydroxy-very-long-chain-acyl]-1-O-{[6-O-(alpha-D-mannosyl)-1D-myo-inositol-1-O-yl]hydroxyphosphoryl}sphinganine = 1,2-diacyl-sn-glycerol + a (4R)-4-hydroxy-N-[(2R)-2-hydroxy-very-long-chain-acyl]-1-O-[(6-O-{6-O-[(1D-myo-inositol-1-O-yl)hydroxyphosphoryl]-alpha-D-mannosyl}-1D-myo-inositol-1-O-yl)hydroxyphosphoryl]sphinganine

## Substrates
* 1-phosphatidyl-1D-myo-inositol; (4R)-4-hydroxy-N-[(2R)-2-hydroxy-very-long-chain-acyl]-1-O-{[6-O-(alpha-D-mannosyl)-1D-myo-inositol-1-O-yl]hydroxyphosphoryl}sphinganine

## Products
* 1,2-diacyl-sn-glycerol; (4R)-4-hydroxy-N-[(2R)-2-hydroxy-very-long-chain-acyl]-1-O-[(6-O-{6-O-[(1D-myo-inositol-1-O-yl)hydroxyphosphoryl]-alpha-D-mannosyl}-1D-myo-inositol-1-O-yl)hydroxyphosphoryl]sphinganine

Name of this enzyme: mannosyl-inositol-phosphoceramide inositolphosphotransferase
EC 2.7.1.228
Class: Transferases > Transferring phosphorus-containing groups > Phosphotransferases with an alcohol group as acceptor
Systematic name: 1-phosphatidyl-1D-myo-inositol:(4R)-4-hydroxy-N-[(2R)-2-hydroxy-very-long-chain-acyl]-1-O-{[6-O-(alpha-D-mannosyl)-1D-myo-inositol-1-O-yl]hydroxyphosphoryl}sphinganine phosphoinositoltransferase
Also called: IPT1 (gene name)

## Comment
* This enzyme catalyses the ultimate reaction in the yeast sphingolipid biosynthesis pathway. It transfers a second phosphoinositol group to mannosyl-inositol-phospho-alpha-hydroxyphytoceramide (MIPC), forming the final and most abundant yeast sphingolipid, mannosyl-diphosphoinositol-ceramide (MIP2C).

## Orthologs
* mannosyl-inositol-phosphoceramide inositolphosphotransferase (IPT1, K22725): budding yeast IPT1

## History
* EC 2.7.1.228 created 2019

## References
* Dickson RC et al. Synthesis of mannose-(inositol-P)2-ceramide, the major sphingolipid in Saccharomyces cerevisiae, requires the IPT1 (YDR072c) gene. J Biol Chem 272:29620-5 (1997) PMID:9368028
